# long-chain acyl-[acp]:L-phenylalanine N-acyltransferase
KEGG ortholog K27985
Symbol: nasA
EC: 2.3.1.327
